Dimethylglycine (cpd00756) in ModelSEED biochemistry

formula C4H9NO2, charge 0, mass 103.0; SMILES C[NH+](C)CC(=O)[O-]; InChIKey FFDGPVCHZBVARC-UHFFFAOYSA-N

Synonyms: (dimethylammonio)acetate; (dimethylazaniumyl)acetate; N,N-dimethylglycine; N,N-Dimethylglycine; glycine, N,N-dimethyl-

KEGG C01026; MetaCyc DIMETHYL-GLYCINE; ChEBI 58251; BiGG dmgly

Formed in:
- Homocysteine + BET => L-Methionine + Dimethylglycine (rxn02028, EC 2.1.1.5)
- S-Adenosyl-L-methionine + Sarcosine <=> S-Adenosyl-homocysteine + H+ + Dimethylglycine (rxn05010, EC 2.1.1.-, 2.1.1.156)
- S-Adenosyl-homocysteine + H+ + BET => S-Adenosyl-L-methionine + Dimethylglycine (rxn05011, EC 2.1.1.-, 2.1.1.157)
- 2 S-Adenosyl-L-methionine + Glycine <=> 2 S-Adenosyl-homocysteine + 2 H+ + Dimethylglycine (rxn23648, EC 2.1.1.156)
- H+ + BET + Co(I)-[glycine betaine-specific corrinoid protein] <=> Dimethylglycine + methyl-Co(III)-[glycine betaine-specific corrinoid protein] (rxn55994)
- H+ [inside] + Dimethylglycine [inside] <=> H+ [outside] + Dimethylglycine [outside] (rxn56969)
- NADH + O2 + H+ + BET => H2O + NAD + Formaldehyde + Dimethylglycine (rxn57041)
- H+ + BET + a [Co(I) glycine betaine-specific corrinoid protein] <=> Dimethylglycine + a [methyl-Co(III) glycine betaine-specific corrinoid protein] (rxn58149)
Consumed in:
- H2O + O2 + Dimethylglycine => H2O2 + Formaldehyde + Sarcosine (rxn01141, EC 1.5.3.10)
- H2O + Dimethylglycine + A <=> Formaldehyde + Sarcosine + AH2 (rxn06017, EC 1.5.8.4)
- H2O + FAD + Dimethylglycine <=> Formaldehyde + Sarcosine + FADH2 (rxn12739, EC 1.5.99.2)
- H2O + Dimethylglycine + ETF-Oxidized <=> Formaldehyde + Sarcosine + ETF-Reduced (rxn19567, EC 1.5.8.4)
- H2O + Dimethylglycine + Electron-transferring flavoprotein <=> Formaldehyde + Sarcosine + Reduced electron-transferring flavoprotein (rxn39304)
- H+ + Dimethylglycine + ETF-Oxidized + THF-GLU-N <=> Sarcosine + ETF-Reduced (rxn45098, EC 1.5.8.4)
- H2O2 + Formaldehyde + Dimethylglycine => H2O + O2 + BET (rxn52143)
- O2 + Tetrahydrofolate + Dimethylglycine <=> H2O2 + 5-10-Methylenetetrahydrofolate + Sarcosine (rxn52151)
- H+ + Dimethylglycine + oxidized [electron-transfer flavoprotein] + (6S)-5,6,7,8-tetrahydrofolyl-(gamma-L-Glu)(n) <=> Sarcosine + Reduced electron-transferring flavoprotein + (6R)-5,10-methylenetetrahydrofolyl-(gamma-L-Glu)(n) (rxn53372)
- H2O + Dimethylglycine + 2 Oxidized-ferredoxins <=> Formaldehyde + 2 H+ + Sarcosine + 2 Reduced-ferredoxins (rxn58748)
- O2 + Dimethylglycine + THF-GLU-N <=> H2O2 + Sarcosine (rxn58780)